Gluconeogenesis in Shewanella baltica (strain OS223)

Class: Carbohydrate biosynthesis

Member: Phosphoenolpyruvate carboxykinase (ATP), gene pckA (Sbal223_0148), UniProt B8E3X7, EC 4.1.1.49
  oxaloacetate + ATP = phosphoenolpyruvate + ADP + CO2 [RHEA:18617]
  Cofactors: Mn(2+)
  Location: Cytoplasm
  Evidence for the pathway: by sequence model
Member: Glucose-6-phosphate isomerase, gene pgi (Sbal223_3246), UniProt B8EFD8, EC 5.3.1.9
  alpha-D-glucose 6-phosphate = beta-D-fructose 6-phosphate [RHEA:11816]
  Location: Cytoplasm
  Function: Catalyzes the reversible isomerization of glucose-6-phosphate to fructose-6-phosphate.
  Evidence for the pathway: by sequence model
